Volatile Organic Compounds
Rattus norvegicus, Comparative Toxicogenomics Database, MeSH D055549

Volatile Organic Compounds results in decreased expression of mRNA:
- Bcl2, Kcnc2, Kcnc4 (PMID 21234782)

Volatile Organic Compounds results in decreased expression of mRNA alternative form:
- Kcnc4 (PMID 21234782)

Interactions in context:
- [Petroleum results in increased abundance of Volatile Organic Compounds] which results in increased expression of CASP3 mRNA (PMID 38387710)
- Quercetin inhibits the reaction [[Petroleum results in increased abundance of Volatile Organic Compounds] which results in increased expression of CASP3 mRNA] (PMID 38387710)
- [Particulate Matter co-treated with Volatile Organic Compounds] results in decreased expression of DRD2 mRNA (PMID 25265048)
- [Particulate Matter co-treated with Volatile Organic Compounds] results in increased expression of DRD5 mRNA (PMID 25265048)
- [Particulate Matter co-treated with Volatile Organic Compounds] results in decreased expression of OMP mRNA (PMID 25265048)
- [Particulate Matter co-treated with Volatile Organic Compounds] results in decreased expression of SLC6A3 mRNA (PMID 25265048)
- [Particulate Matter co-treated with Volatile Organic Compounds] affects the expression of TH mRNA (PMID 25265048)
- [Petroleum results in increased abundance of Volatile Organic Compounds] which results in increased expression of TP53 protein (PMID 38387710)
- Quercetin inhibits the reaction [[Petroleum results in increased abundance of Volatile Organic Compounds] which results in increased expression of TP53 protein] (PMID 38387710)

Effects on cell and tissue processes:
- [Petroleum results in increased abundance of Volatile Organic Compounds] which results in decreased glutathione peroxidase activity, in Placenta (PMID 38387710)
- Quercetin inhibits the reaction [[Petroleum results in increased abundance of Volatile Organic Compounds] which results in decreased glutathione peroxidase activity], in Placenta (PMID 38387710)
- [Petroleum results in increased abundance of Volatile Organic Compounds] which results in increased lipid oxidation, in Placenta (PMID 38387710)
- [[Petroleum results in increased abundance of Volatile Organic Compounds] which results in increased lipid oxidation] which results in increased abundance of Malondialdehyde, in Placenta (PMID 38387710)
- Quercetin inhibits the reaction [[[Petroleum results in increased abundance of Volatile Organic Compounds] which results in increased lipid oxidation] which results in increased abundance of Malondialdehyde], in Placenta (PMID 38387710)
- [Particulate Matter co-treated with Volatile Organic Compounds] affects maintenance of blood-brain barrier, in Olfactory Bulb (PMID 25265048)
- [Petroleum results in increased abundance of Volatile Organic Compounds] which affects placenta development, in Placenta (PMID 38387710)
- [[Petroleum results in increased abundance of Volatile Organic Compounds] which affects placenta development] which affects trophoblast giant cell differentiation, in Placenta, Trophoblasts, Giant Cells (PMID 38387710)
- Quercetin inhibits the reaction [[Petroleum results in increased abundance of Volatile Organic Compounds] which affects placenta development], in Placenta (PMID 38387710)
- [Petroleum results in increased abundance of Volatile Organic Compounds] which results in decreased superoxide dismutase activity, in Placenta (PMID 38387710)
- Quercetin inhibits the reaction [[Petroleum results in increased abundance of Volatile Organic Compounds] which results in decreased superoxide dismutase activity], in Placenta (PMID 38387710)
- Quercetin inhibits the reaction [[Petroleum results in increased abundance of Volatile Organic Compounds] which affects trophoblast giant cell differentiation], in Placenta, Trophoblasts, Giant Cells (PMID 38387710)
